CTP biosynthesis via salvage pathway in Proteus mirabilis (strain HI4320)

Class: Pyrimidine metabolism

Sub-pathway: CTP from cytidine
Step 1 of 3: Uridine kinase, gene udk (PMI0649), UniProt B4ESY8, EC 2.7.1.48
  uridine + ATP = UMP + ADP + H(+) [RHEA:16825]
  cytidine + ATP = CMP + ADP + H(+) [RHEA:24674]
  Location: Cytoplasm
  Evidence for the pathway: by sequence model
